Regulon: RAP1 regulon
Organism: Saccharomyces cerevisiae S288c
Source: YEASTRACT+ (part 1 of 3)
Targets: 3658 genes: 1702 with DNA binding evidence, 2874 with expression evidence, 918 with both
Sign: positive means that the factor raises the gene's expression
Systematic name: YNL216W
Product: DNA-binding transcription factor RAP1

EMSA (direct evidence; Fujiwara 1999, PMID 10487921). Strain S288c. Condition: in vitro. Genes bound (1):
ATF1

EMSA (direct evidence; Eriksson 2000, PMID 10842169). Strain S288c. Condition: in vitro. Genes bound (1):
GPD1

EMSA (direct evidence; Sokolíková 2000, PMID 11104700). Strain S288c. Condition: in vitro. Genes bound (1):
AAC3

DNA footprinting (direct evidence; De Sanctis 2002, PMID 12051841). Strain S288c. Condition: exponentially growing cells in YNB medium supplemented with amino acids and glucose were shifted to amino acid-deprived medium and grown for 1H (YNB medium without amino acids or glucose). Genes bound (1):
TEF2

EMSA (direct evidence; Fantino 1992, PMID 1494352). Strain S288c. Condition: in vitro. Genes bound (1):
TIR1

EMSA (direct evidence; Fantino 1992, PMID 1494352). Strain S288c. Genes bound (1):
SRP1

ALPHA-galactosidase WT vs target promoter mutant (direct evidence; Yarragudi 2004, PMID 15456886). Strain S288c. Genes bound (2):
HIS7, ADE57

ChIP (direct evidence; Wade 2004, PMID 15616568). Strain S288c. Condition: YPD medium 39ºC (heat shock). Genes bound (5):
RPL27B, RPL23B, RPL40A, RPL2B, RPS11B

ChIP (direct evidence; Wade 2004, PMID 15616568). Strain S288c. Condition: YPGal medium; mid-log phase. Genes bound (2):
HYP2, RPL18B

ChIP (direct evidence; Schawalder 2004, PMID 15616569). Strain W303. Condition: Diauxic shift, YPAD (2% Bactopeptone, 1% yeast extract, 0.01% adenine, 2% Glucose). Genes bound (2):
RPL30, RPL37A

ChIP (direct evidence; Hall 2006, PMID 16612005). Strain S288c. Condition: in vitro. Genes bound (6):
RPL13A, RPL12A, ATG27, RPL17B, RPL16B, RPS11B

EMSA (direct evidence; Bitter 1991, PMID 1753943). Strain S288c. Condition: in vitro. Genes bound (1):
TDH3

Chip-on-chip (direct evidence; Kasahara 2007, PMID 17646381). Strain S288c. Genes bound (4):
YNCD0004W, YNCK0019W, YNCG0040C, tS(GCU)L

ChIP (direct evidence; Ahn 2009, PMID 19131970). Strain S288c. Genes bound (3):
PMA1, ADH1, CDC19

ChIP (direct evidence; Zhu 2009, PMID 19158363). Strain S288c. Condition: 30 min of diamide treatment. Genes bound (3):
RPL11B, MCR1, ALD4

ChIP (direct evidence; Zhu 2009, PMID 19158363). Strain S288c. Genes bound (1):
RPL11A

lacZ - wt vs mutant promoter sequence (direct evidence; Compagno 1991, PMID 1959676). Strain S288c. Condition: Minimal medium + glycerol plus ethanol. Genes positively regulated (1):
FBA1

lacZ - wt vs mutant promoter sequence (direct evidence; Compagno 1991, PMID 1959676). Strain S288c. Condition: Minimal medium; mid-log phase. Genes positively regulated (1):
FBA1

lacZ - wt vs mutant promoter sequence (direct evidence; Joo 2009, PMID 19853675). Strain S288c. Condition: SC medium; mid-log phase. Genes negatively regulated (1):
RPS3

ChIP-seq (direct evidence; Lavoie 2010, PMID 20231876). Strain S288c. Condition: YPD. Genes bound (7):
RPL27A, RPL2B, MET3, ATP7, YAP1, TYE7, CLN3

ChIP (direct evidence; Joo 2011, PMID 21183953). Strain S288c. Condition: 3-aminotriazole. Genes bound (3):
RPS3, RPL19B, RPS11B

EMSA (direct evidence; Brindle 1990, PMID 2201905). Strain S288c. Condition: in vitro. Genes bound (2):
ENO1, ENO2

ChIP (direct evidence; Uprety 2012, PMID 22086954). Strain S288c. Condition: YPD medium; mid-log phase. Genes bound (1):
RPS5

ChIP (direct evidence; Xue 2011, PMID 22194703). Strain S288c. Condition: cdc13-1 cells, grown overnight at 21°C, followed by 7 hours at 36°C to induce telomere uncapping. Genes bound (2):
YER186C, YER188W

EMSA (direct evidence; Butler 1990, PMID 2270085). Strain S288c. Condition: in vitro. Genes bound (1):
PDC1

ChIP (direct evidence; Pfeiffer 2012, PMID 22719262). Strain S288c. Condition: YPD medium; mid-log phase. Genes bound (1):
CDC19

ChIP (direct evidence; Shi 2013, PMID 23589851). Strain S288c. Condition: Oxidative phase. Genes bound (3):
RPL33B, CLN3, RPS11B

ChIP (direct evidence; Platt 2013, PMID 23756653). Strain S288c. Condition: Senescence. Genes bound (9):
PGK1, RAD51, GPG1, ENO1, NCA3, ASF1, SDH1, GAC1, HSP26

Chip-on-chip (direct evidence; Platt 2013, PMID 23756653). Strain S288c. Condition: Senescence. Genes bound (3):
HTB1, HTZ1, HHO1

Chip-on-chip (direct evidence; Platt 2013, PMID 23756653). Strain S288c. Condition: YPD. Genes bound (5):
HTA1, HHT2, HTA2, HTB2, HHT1

RT-PCR - wt vs mutant promoter sequence (direct evidence; Platt 2013, PMID 23756653). Strain S288c. Condition: G2/M phase arrested cells. Genes negatively regulated (2):
HHF2, HHF1

ChIP (direct evidence; Knight 2014, PMID 25085421). Strain S288c. Condition: YPD. Genes bound (3):
RPS11A, RPL28, RPL30

EMSA (direct evidence; Capieaux 1989, PMID 2523395). Strain S288c. Condition: in vitro. Genes bound (1):
PMA1

ChIP (direct evidence; Li 2016, PMID 26775127). Strain S288c. Condition: 0.6M KCl. Genes bound (2):
RPL30, RPL33B

EMSA (direct evidence; Chambers 1989, PMID 2685568). Strain S288c. Genes bound (2):
PGK1, ADE57

EMSA (direct evidence; Buchman 1988, PMID 3072472). Strain S288c. Genes bound (2):
PHO5, SIR3

EMSA (direct evidence; Buchman 1988, PMID 3072472). Strain S288c. Condition: in vitro. Genes bound (5):
TEF2, GTS1, BCY1, ADH1, CDC19

lacZ - wt vs mutant promoter sequence (direct evidence; Schüller 1994, PMID 7925441). Strain S288c. Condition: SCD medium. Genes positively regulated (1):
FAS1

lacZ - wt vs mutant promoter sequence (direct evidence; Scott 1993, PMID 8417350). Strain S288c. Genes bound (1):
TPI1

lacZ - wt vs mutant promoter sequence (direct evidence; Kovari 1993, PMID 8432717). Strain S288c. Condition: Minimal medium; mid-log phase. Genes positively regulated (1):
CAR1

EMSA (direct evidence; Willett 1993, PMID 8455635). Strain S288c. Condition: in vitro. Genes bound (1):
ENO2

lacZ - wt vs mutant promoter sequence (direct evidence; Graham 1996, PMID 8660466). Strain S288c. Condition: SC medium; mid-log phase. Genes negatively regulated (1):
RAP1

DNA footprinting (direct evidence; Liesen 1996, PMID 8866484). Strain S288c. Condition: in vitro. Genes bound (1):
PDC1

Chip-on-chip (direct evidence; Lieb 2001, PMID 11455386). Strain S288c. Genes bound (374):
TEF2, RPS6B, RPS9B, RPL21A, SRO9, GFD2, HIS4, AGP1, KCC4, YCR006C, PMP1, YCR025C, RPS14A, SSB1, RPL35A, PPH22, YDL186W, RPL41A, UGX2, SFA1, RPL35B, RPL41B, STF1, RPP1B, RPS16B,
RPL13A, RPP1A, RPL31A, RPS29B, PSA1, DBP10, GPD1, GPM2, RPL4B, RPS11A, KRS1, ENA1, RSM10, YDR042C, RPS13, SND1, CCT6, SLY1, PRO1, CFT1, UTP4, YCG1, RPP2B, SPT3, SHE9,
ADE8, SIZ1, RPL12B, RPS17B, ADA2, RPS18A, RPL27B, RPL37B, RMD6, DLD3, SDD1, HAT2, RPL12A, GLY1, ANP1, UTR5, HYP2, YEL023C, GEA2, GCN4, YEL008W, YPT31, FIR1, ZRG8, YER034W,
ACA1, SPO73, RPL34A, RPS24A, RPS8B, RPL23B, RPS26B, CCA1, RPH1, YFL051C, RPL22B, EPL1, BUD27, FRS2, GAT1, MDJ1, YFL015C, HSP12, RPL2A, RPL29, VEL1, RPS26A, RPL9A, GPI10, HUL5,
RPL1B, RPS2, SNF4, RPL28, GUP1, SCY1, RPL7A, MPS2, YGL074C, HSF1, AFT1, RPL24A, RPL30, BRP1, RPS25A, RPL26B, MRP13, RPL11B, RPS23A, RPL24B, NSR1, ATF2, RNR4, TDH3, RPS0A,
ENO1, RAD2, UPA1, ERV29, PAU13, PXP3, CBP2, MUP3, RPL8A, RPS20, RPL14B, RPL27A, RPS27B, YHR033W, MSR1, HXT5, CIA2, RPL42B, RPS4B, RPL40A, RPL16A, QDR2, RPS24B, YIL055C, YIL054W,
GPP1, RPL34B, RPL2B, VLD1, RPR2, YIR016W, RPS14B, RPS22A, RPL39, RPL17B, RPS21B, MRS3, MRPL49, YJL028W, YJL027C, RNR2, RRN7, TDH2, APS2, PTK2, RPL43B, RPS5, NMD5, SGM1, HOM6,
HIR3, RPS4A, RPL17A, STE3, LST4, ZRT3, RPS27A, GPM1, NNR2, CWP2, NFU1, PTM1, YKL031W, RPL14A, RPS21A, SRP40, RPL40B, FLO10, RPL8B, UBI4, CMS1, THI73, RPL15A, PDC1, RPS0B,
RPL22A, RPL10, CDC45, LCL2, CCW12, YLR111W, YLR112W, SHH4, RPS31, RPL37A, YLR255C, HAP1, RPS28B, CTS1, RPS30A, GUF1, CDC25, RPL38, RPS25B, RPP0, RPL26A, RPS22B, RPS29A, STE23, BDF1,
YLR400W, DUS3, YLR402W, SFP1, RPL31B, DIF1, CAR2, RPS1A, RPL6B, SST2, UFO1, RPL6A, RPS1B, RPS18B, RPS17A, SEC59, BUD22, ERG5, ADH3, YMR099C, MUB1, ASC1, RPL15B, RPL13B, RPS16A,
RPL36A, MRE11, MRPL44, RRP5, RPS10B, RPL20A, YMR265C, RSN1, PEX6, PFA3, FIG4, STB1, RPS19B, RPL18B, CAF40, RTC4, TEX1, RAP1, PSY2, YNL190W, RPS3, RPL42A, YCK2, RPC31, AVT4,
RPS7B, RPL16B, RPL9B, SUN4, SSN8, YNL011C, PYP1, BSC5, PDR18, PAU20, PFK27, RPL25, RPS19A, RPL18A, ZEO1, ADH1, ATG19, GPD2, RPS15, RPP2A, WHI2, NOB1, SGT1, RPL3, RPS7A,
CRC1, RAS1, UBP2, CAT5, PNS1, RPS28A, RPS30B, RPL33B, RPS10A, CPA1, RPL20B, RPA43, RPA190, YOR343C, TYE7, MSC6, GDS1, VTS1, SCP1, RPS12, YOR387C, RPL36B, ALG5, NEW1, RPL1A,
RPL7B, NAB3, GUP2, YPL162C, POC4, RPL33A, RPL5, CAR1, EEB1, RPS6A, MOT1, RPS9A, RPL21B, IRC15, SWI1, APL4, CSR2, RPL43A, TEF1, RPL11A, PRE2, ISR1, RPC40, RPS23B, SGV1,
OAF1, CDC19, FUN19, POP5, RPL32, TEL1, RPL23A, ALG3, YBL081W, RPS8A, SKT5, RPL19B, PIM1, HAP3, RFT1, RPL4A, RPS11B, RPL19A, DPB11, SIP4, CHM7, VPS53, ECM19, LSR1

Chip-on-chip (direct evidence; Lee 2002, PMID 12399584). Strain S288c. Condition: YPD medium; mid-log phase. Genes bound (354):
TKL2, RPS6B, NTC20, RPS9B, YBR190W, RPL21A, PGI1, HMLALPHA2, SRO9, HIS4, AGP1, PMP1, YCR025C, ARF1, RPL35A, PPH22, YDL186W, RPL41A, ARF2, RPL35B, RPL41B, SRF1, STF1, RPS16B, RXT3,
RPL31A, RPS29B, YDL034W, SES1, FYV1, RPS11A, AIM7, BMH2, TVP15, YDR109C, YDR112W, SND1, CCT6, TRS23, YAP6, MSW1, TLD1, TFB1, SSF2, UTP4, SPT3, SHE9, SYF1, RPS17B, ADA2,
UTP6, RPS18A, UGO1, RPL27B, RPL37B, PLM2, YDR543C, YDR544C, YRF1-1, YEL075C, YEL074W, RPL12A, ANP1, YEL023C, GEA2, GCN4, YEL008W, YPT31, FIR1, YER034W, ACA1, SPO73, RPL34A, ALD5, RPS24A,
DOT6, AST2, RPS8B, SLX8, RPL23B, CCA1, RPH1, YFL064C, RPL22B, MIL1, FRS2, GAT1, MDJ1, YFL015C, HSP12, RPL2A, RPS26A, YGL188C, YGL177W, RPL9A, MRM2, RPL1B, MON1, RPS2, CDC20,
VPS73, RPL28, MPS2, YGL074C, HSF1, YGL072C, AFT1, RPL24A, RPL30, IMO32, TIM21, RPL26B, YGR050C, YGR117C, RPS23A, SKN1, RPL24B, GPC1, RNR4, TDH3, RTA1, RAD2, COS6, YHL049C, CBP2,
DUR3, HSE1, RPL14B, RPS27B, ECM12, ERC1, YHR033W, YHR095W, HXT5, LSM12, RPL42B, CHS7, RPS4B, MNL1, YIL177C, MLP2, RPL40A, RPL16A, POG1, QDR2, RPS24B, RGI2, FAF1, RPL2B, PDR11,
RPR2, YJL225C, YJL213W, SOP4, RPS14B, RPS22A, RPL39, ATG27, RPL17B, RPS21B, YJL135W, LCB3, YJL028W, YJL027C, APS2, PTK2, MNS1, RPS4A, LOT5, FAS1, PRS1, RPL17A, APE2, GPM1, NNR2,
MTC2, RRP14, YKL063C, MSN4, FBA1, SFT1, RPL14A, OMA1, SRP40, RPL40B, YLL067C, UBI4, YLL037W, IZH3, PDC1, FRE8, RPS0B, FRS1, YLR111W, SEC10, TAG1, TOS4, YLR184W, YLR255C, RPS28B,
CTS1, RPS30A, ECM38, ATG39, RPL38, YLR326W, RPS25B, YLR338W, RPL26A, REH1, RPS29A, BDF1, YLR400W, DUS3, RPL31B, RPS1A, VMA6, RPL6B, SST2, PAU4, YLR463C, YLR465C, YRF1-4, YRF1-5, YML133C,
YML089C, RPL6A, TEM1, RPS1B, RPS18B, YML6, RPS17A, ERG5, ASC1, RPL13B, RPS16A, MRPL24, PFK2, MRE11, RRP5, RPL20A, YMR265C, YRF1-6, YNL338W, PEX6, SKP2, RPS19B, PCL1, PPN2, RAP1,
DUG3, RIA1, RPL42A, MPF1, POL1, RPS7B, RPL16B, YNL028W, YNL011C, COS10, ENB1, PFK27, YGK3, RPL25, RPS19A, RPL18A, SHR5, ZEO1, ATG34, ATG19, MAM3, GPD2, DDR2, RPS15, RPP2A,
NOB1, RKI1, RPS7A, CRC1, RAS1, UBP2, PNS1, SYC1, RPS30B, ULS1, RPL33B, YOR292C, RPS10A, RAX1, YOR302W, CPA1, RPL20B, COT1, FAA1, TEA1, YOR338W, YOR342C, YOR343C, TYE7, HAP5,
VTS1, YOR365C, YOR366W, SCP1, YRF1-7, RPL36B, KES1, POC4, RPL33A, COX11, CAR1, RPS6A, YPL080C, RPL21B, GPI2, LCL1, LGE1, IRC15, SWI1, APL4, CSR2, MRL1, TEF1, RPL11A, PRE2,
COG4, NAT3, RPS23B, YPR148C, NCE102, ARR3, ACS1, CLN3, FUN19, POP5, YBL111C, ROX3, RPL23A, RPS8A, SEC17, PET9, PIM1, RPL19A, AAC3, DPB11, SIP4, PRY3, ECM19, SNR17B, TRR4,
YEL076C, YEL076C-A, SNR17A, YNCG0034W

Chip-on-chip (direct evidence; Harbison 2004, PMID 15343339). Strain S288c. Condition: YPD medium; mid-log phase. Genes bound (169):
RPS6B, NTC20, RPS9B, YBR190W, RPL21A, PMP1, RPL35A, PPH22, YDL186W, RPL41A, RPL35B, SRF1, RPS16B, RPL13A, RXT3, RPL31A, FYV1, RPS11A, RPS13, TVP15, SND1, CCT6, SSF2, RPL12B, UTP6,
RPS18A, UGO1, RPL27B, RPL37B, PLM2, YDR544C, YRF1-1, YEL075C, YEL074W, RPL12A, YEL023C, GEA2, YPT31, FIR1, RPS24A, SLX8, RPL23B, MIL1, FRS2, GAT1, RPL2A, RPS26A, MON1, RPS2, VPS73,
RPL28, RPL24A, RPL30, TIM21, RPL26B, YGR117C, RPS23A, RPL24B, GPC1, RPS27B, ECM12, YHR033W, HXT5, RPL42B, CHS7, RPS4B, MNL1, MLP2, RPL40A, RPL16A, QDR2, RPL2B, SOP4, RPS14B, RPS22A,
RPL39, ATG27, RPL17B, RPS21B, YJL135W, LCB3, APS2, PTK2, RPL17A, MSN4, SFT1, RPL14A, UBI4, YLL037W, PDC1, FRE8, RPS0B, RPS30A, RPS25B, RPL26A, REH1, RPS29A, BDF1, YLR400W, VMA6,
RPL6B, YLR463C, YLR465C, YRF1-5, RPL6A, TEM1, RPS1B, RPS18B, YML6, RPS17A, ERG5, RPL13B, RPS16A, RPL20A, YRF1-6, YNL338W, PEX6, RPS19B, RIA1, RPL42A, MPF1, RPS7B, RPL16B, PFK27, YGK3,
RPL25, ZEO1, ATG19, MAM3, GPD2, DDR2, RPS15, RPP2A, RKI1, RPS7A, RPL33B, YOR292C, RPS10A, YOR302W, CPA1, RPL20B, YOR338W, YOR342C, YOR343C, TYE7, YOR365C, SCP1, KES1, RPL33A, RPL5,
IRC15, SWI1, APL4, CSR2, TEF1, RPL11A, PRE2, NAT3, RPS23B, FUN19, POP5, RPL23A, PIM1, RPL19A, AAC3, DPB11, SIP4, YEL076C, YEL076C-A

Chip-on-chip (direct evidence; Workman 2006, PMID 16709784). Strain S288c. Genes bound (119):
TDA8, YAL064W, GRS1, YBR138C, ATG42, CDC28, CDC50, ASM4, MBP1, NRG1, HEM13, SSS1, MRX16, YCF1, RGP1, SWI5, EKI1, YAP6, PHM6, GPI17, APT2, YHP1, PPN1, RBA50, UTR2,
IRC22, MNN1, HVG1, GLN3, YER189W, YRF1-2, YPI1, RPN11, ANK1, KAP114, CDC20, PMA1, MCY1, FMP48, CLB1, SHY1, GPI1, CCH1, MGA1, PUT2, MTC6, SPO12, AIM20, RPL16A, RPI1,
RHO3, XBP1, SGA1, MMF1, PCL7, NEO1, GAT4, VLD1, FLO11, MRS1, SOP4, RPS14B, JSN1, BUD4, IME1, RPL43B, CWP2, UTH1, MRPL20, PRP16, YLR012C, GAT3, RAX2, ACE2, PUT1,
ATG26, MMR1, AFG2, YLR415C, VPS36, MRPL4, YML053C, SUR7, AIM32, SOV1, CLN1, FPK1, SPT20, YOL029C, YSP3, AHC1, HST3, RUP1, SFL1, KIN4, MCH5, SPS4, SFG1, PRT1, SUV3,
GLN1, YMC1, CLB2, SWC3, ECM13, FUI1, PRE7, YBL029C-A, YBL029W, REG2, ORC2, IRC8, YDR524C-B, YER188C-A, YGL007C-A, YGL006W-A, CMI7, YKL096C-B, RRT15

Chip-on-chip (direct evidence; Kasahara 2007, PMID 17646381). Strain S288c. Condition: YPD. Genes bound (910):
VID24, SND3, CYC8, TKL2, TEF2, FZO1, DTR1, RPS6B, SMP1, NTC20, RPS9B, YBR190W, RPL21A, PGI1, YBR197C, MCM7, COS111, SWC5, PBP2, APM3, SNF5, HMLALPHA1, YCL065W, PDI1, YCL041C,
YCL042W, GLK1, SRO9, GFD2, HIS4, BIK1, RNQ1, AGP1, KCC4, RVS161, ADP1, PGK1, PMP1, YCR025C, NPP1, RPS14A, ATG15, CPR4, HMRA2, HMRA1, PTP1, SSB1, SEC31, RPL35A, PPH22,
YDL187C, YDL186W, RPL41A, DLD1, PAR32, UGX2, SFA1, RPO21, ARF2, RPL35B, RPL41B, SRF1, STF1, RPP1B, YDL129W, POL3, RPS16B, RPL13A, RXT3, RPL31A, RPS29B, TSR1, PSA1, GPR1, SLM3,
YDL032W, DBP10, GPD1, GPM2, YDL012C, APC11, PTC1, FYV1, RPS11A, EHD3, KRS1, ENA1, RSM10, YDR042C, TPI1, DET1, RPS13, RRG1, SED1, TVP15, YDR109C, FOB1, ALT2, PDS1, VPS61,
RGP1, SND1, YDR187C, CCT6, NUP42, YDR193W, TRS23, VHS1, HSP78, YAP6, SWM1, AKR1, PEX10, YDR274C, TLD1, PMP3, MTH1, SSD1, PRO1, CFT1, TFB1, SSF2, UTP4, YCG1, CIN10,
RVS167, IAT4, SPT3, SHE9, MRP20, PDR15, ADE8, SIZ1, SYF1, RPL12B, HKR1, RPS17B, ADA2, UTP6, RPS18A, UGO1, RPL27B, RIB3, PAC11, SLD5, VPS3, PUF6, RPL37B, PLM2, EMI2,
GRH1, YEL075C, YEL074W, RMD6, HAT2, RPL12A, GLY1, YEL045C, IES6, GTA1, ANP1, UTR5, HYP2, YEL023C, GEA2, TIM9, GCN4, YEL008W, MIT1, CHZ1, YPT31, FIR1, ZRG8, YER034W, EDC2,
ACA1, SPO73, SAP1, CAJ1, RPL34A, HMF1, RPS24A, YOS1, AIM9, SER3, DOT6, PTC2, MET6, YER091C-A, IES5, AST2, RPS8B, SLX8, RPL23B, RSP5, COM2, RPS26B, UBP5, FTR1, LSM5,
BEM2, YER158C, DNF1, BCK2, CCA1, RPH1, COS4, YFL051C, MOB2, RPL22B, MIL1, EPL1, BUD27, FRS2, GAT1, MDJ1, YFL015C, HSP12, IES1, IGD1, YFR018C, FAB1, RPL2A, RRT5, RPL29,
QCR6, PHO4, YFR035C, VEL1, OST5, SIP2, SPT16, RPS26A, YGL188C, COX4, GTS1, PMR1, CUP2, RPL9A, RRT6, TIP20, MRM2, RPL1B, MON1, RPS2, CDC20, SNF4, YGL114W, VPS73, RPL28,
GUP1, SCY1, RPL7A, MPS2, YGL074C, HSF1, YGL072C, AFT1, RPL24A, RPL30, RPS25A, IMO32, GSC2, YGR050C, YGR051C, FMP48, RPL11B, PIL1, PRP31, DBF2, YGR117C, RPS23A, SKN1, RPL24B, GPC1,
PTI1, CHO2, NSR1, RTS3, ERG1, YGR176W, ATF2, RNR4, TDH3, PCT1, YCH1, ADE3, RTA1, RPS0A, PHO81, YHB1, PFK1, YAP1802, PUP2, ENO1, RAD2, TNA1, UPA1, YHL049C, PAU13,
PXP3, CBP2, YHL037C, MUP3, RPL8A, GUT1, WSC4, DUR3, RPS20, HSE1, RPL14B, TDA3, RPL27A, RPS27B, ECM12, ERC1, TRM5, PCL5, HXT1, YHR095W, HXT5, PAL2, LSM12, CIA2, EPT1,
FUR1, RPL42B, CHS7, ROF1, STB5, RPS4B, MNL1, MLP2, RPL40A, RPL16A, CSM2, POG1, QDR2, RPN2, RPS24B, RGI2, VHR1, YIL055C, YIL054W, GPP1, RPL34B, SYG1, MET30, FAF1, RPL2B,
PDR11, YIL012W, TIR3, VLD1, RPR2, YIR016W, FLO11, YJL218W, LAA1, YJL206C, SOP4, RPS14B, RPS22A, RPL39, ATG27, RPL17B, HSP150, RPA34, RPS21B, LCB3, NCA3, ASF1, PHS1, MRPL49, BCK1,
YJL028W, YJL027C, RNR2, BBC1, APS2, PTK2, OPI3, MOG1, HOC1, RPL43B, RSM7, YJR114W, YJR115W, IBA57, RPS5, MNS1, NMD5, SGM1, MCM22, TIM8, HOM6, HIR3, RPS4A, YJR146W, HMS2,
BAT2, DAN4, YKL225W, FRE2, TRP3, UBA1, EAP1, MNN4, PTK1, LOT5, FAS1, PRS1, RPL17A, STE3, YKL177W, LST4, ZRT3, KDX1, APE2, RPS27A, GPM1, NNR2, MCR1, YKL097C, CWP2,
HOT13, YKL083W, RRP14, TEF4, YKL063C, MSN4, FBA1, DEF1, NFU1, PTM1, IXR1, YKL031W, YKL030W, MAE1, TFA1, HCS1, ATP7, PUT3, UFD4, MRT4, SFT1, RPL14A, DBP7, RPC37, YKR040C,
YKR041W, UTH1, TRM2, RPS21A, SRP40, RPL40B, SIR1, FRE6, COF1, LDB18, RPL8B, FPS1, UBI4, ENT4, YLL037W, TPO1, HSP104, KNS1, COX19, RTT109, DNM1, CMS1, THI73, SSL1, IZH3,
PDC1, FRE8, RPS0B, FRS1, RPL22A, RFU1, BUD20, RPL10, YLR076C, GIS3, CDC45, LCL2, CCW12, YLR111W, YLR112W, HOG1, SLS1, YLR140W, RRN5, PUT1, SEC10, RPS31, TAG1, IDP2, TOS4,
YLR184W, RPL37A, TUB4, CRR1, FRE1, IFH1, UCC1, NDL1, YLR255C, HAP1, RPS28B, CTS1, YLR287C, RPS30A, MEC3, ATG39, MRPL15, RPL38, YLR326W, TMA10, NMA1, RPS25B, NUP2, VRP1, YLR339C,
RPP0, REH1, RPS29A, STE23, CCW14, BDF1, YLR400W, DUS3, YLR402W, SFP1, RPL31B, GAG1, ECM30, DIF1, CAR2, RPS1A, ERG13, YML101C-A, CUE4, RPL6A, TEM1, RPS1B, RPS18B, YML6, RPS17A,
TRM9, UBX2, PLB1, ADI1, SEC59, YMR013W-A, BUD22, ERG5, SOK2, SPO20, PEX12, YMR027W, ADH3, SEG1, YMR086C-A, PDL32, AIP1, UTP15, YMR099C, MUB1, ASC1, SAS2, ECM16, GID8, YMR135W-A,
GAT2, RPL13B, RPS16A, FDO1, MRPL24, YMR193C-A, RPL36A, CLN1, MRE11, MRPL44, RRP5, RPS10B, PEP5, RPL20A, ZRC1, ADG3, GAD1, GTO3, YMR265C, RSN1, GSR1, ELP6, YMR326C, YRF1-6, YNL337W,
PEX6, MDJ2, EGT2, SKP2, ZIM17, STB1, RPS19B, RPL18B, TOS6, CAF40, CAF120, MET2, ALP1, BSC4, LYP1, RTC4, PPN2, RAP1, DUG3, YNL190W, RHO5, RPS3, BNI5, YNL165W, RIA1,
YNL162W-A, RPL42A, PGA1, IGO1, YCK2, GIM3, INN1, RPC31, YNL150W, ALF1, MPF1, MEP2, POL1, AVT4, RPS7B, EOS1, TPM1, NIS1, APJ1, RPL16B, FKH2, YNL067W-A, RPL9B, KTR5, YNL028W,
CRZ1, EFM6, YNL011C, PYP1, MRP7, HRB1, PHO91, YNR014W, TIM23, RCF2, ARE2, COQ2, YNR042W, MVD1, BIO4, BIO3, BSC5, PDR18, ENB1, PFK27, MED7, HRT1, YGK3, RPL25, RPL18A,
MCH4, MDY2, SHR5, ZEO1, ADH1, YOL085C, PHM7, ATG19, MAM3, GPD2, DDR2, NOP12, RPS15, RPP2A, SLG1, YOR008C-A, YOR008W-B, TIR4, HMS1, YOR041C, CUE5, WHI2, NOB1, SGT1, RKI1,
RPS7A, CRC1, RAS1, RGS2, CEX1, AZF1, UBP2, CAT5, ATG40, PDR5, PNS1, MPC54, GAC1, SYC1, LAS17, RPS30B, FYV12, SER1, YOR186W, RPL33B, DFR1, HRK1, YOR268C, PAC1, YOR292C,
RPS10A, RAX1, YOR302W, CPA1, RPL20B, COT1, FAA1, TEA1, YOR338W, UBC11, RPA43, RPA190, YOR342C, YOR343C, TYE7, PYK2, PUT4, MSC6, GDS1, SNX3, HAP5, VTS1, YOR365C, YOR366W, SCP1,
RPS12, ALD4, FIT2, YOR387C, ATG41, RPL36B, GYP5, USV1, YPL229W, ALG5, NEW1, FMP40, FLC1, RPL1A, RPL7B, YPL197C, MIY2, NAB3, GUP2, OYE3, DAP1, SVS1, YPL162C, BEM4, KES1,
POC4, RPL33A, RPL5, SPO19, CAR1, EEB1, RPS6A, RLM1, MOT1, RPS9A, RPL21B, GCR1, PDR12, SUR1, LCL1, LGE1, LEE1, IRC15, SWI1, HAA1, APL4, CSR2, ERV2, TIP41, TFB4,
BRR1, MRL1, TEF1, RPL11A, PRE2, COG4, ISR1, RPC40, DBF20, NAT3, RPS23B, YPR148C, NCE102, SUE1, SGV1, ORC4, SNR87, FLC2, OAF1, CLN3, CYC3, FUN19, POP5, SSA1, EFB1,
YAT1, ROX3, RPL32, RPL23A, HOI1, YBL081W, RPS8A, KTI11, YBL071C, SKT5, YEL1, TOD6, YBL053W, SAS3, SEC17, MOH1, YBL029C-A, YBL029W, YBL028C, RPL19B, PIM1, RFT1, RRN6, FMT1, SCT1,
IPP1, EDS1, PDX3, ZTA1, FMP23, RPS11B, ORC2, RPL19A, AAC3, DPB11, SIP4, ARG3, PRY1, PRY3, ICS3, NET1, MTR4, CHM7, SDH9, GYP6, VPS53, ECM19, YBR196C-A, YCR024C-B, YDR246W-A,
YER053C-A, YGL007C-A, MIN10, SNR17A, YGL188C-A, YHL015W-A, YIL046W-A, YKL183C-A, YKL096C-B, YLR154C-G, YLR264C-A, EMT5, YLR406C-A, YML100W-A, YMR230W-A, YMR242W-A, YNL277W-A, YNL067W-B, KSH1, YOR032W-A, YOR161C-C, YOR316C-A, COA2, YBL071C-B, YBR196C-B,
SNR72, SNR73, SNR74, SNR75, SNR76, SNR77, SNR78, SUP17, NAG1, RPR1

ChIP (direct evidence; Venters 2009, PMID 19124666). Strain S288c. Genes bound (380):
VID24, RAD16, RPS6B, RPL21A, AME1, SDS24, ROT2, SPO23, HIS4, FUS1, SAT4, RVS161, ADP1, MATALPHA1, CPR4, IMG2, PAT1, SRB8, PAU3, AAD3, SSB1, RTN2, RPL35A, PPH22, YDL186W,
SFA1, RGT2, RPL35B, RPL41B, SRF1, RPP1B, CDC48, RPL13A, RXT3, TSR1, GPD1, GPM2, YDL012C, GCV1, RPS11A, EHD3, KRS1, LCB2, TVP15, SND1, CCT6, NUP42, UME6, YDR248C, SWM1,
PMP3, PHM6, GIC2, MRX8, EFT2, SHE9, PDR15, RPL12B, YHP1, VPS3, RMD6, HAT2, RPL12A, IES6, RAD23, HYP2, MCM3, YEL025C, YEL023C, PMP2, GTT3, ISC1, EDC2, HVG1, SAP1,
RPL34A, ICL1, RPS24A, PUP3, SLX8, AVT6, SCS2, RPH1, AQY3, EPL1, BUD27, MDJ1, IGD1, CDC14, PTR3, QCR6, YFR035C, IRC5, PAU11, MTO1, SEC15, VID30, CUP2, RPL9A, MRM2,
RPS2, SNF4, MPS2, HSF1, RPL26B, YGR035C, MUP1, GCD2, RPL11B, NNF2, VSB1, GPC1, RNR4, ADE3, MGA1, RAD2, UPA1, YRF1-3, ECM34, CBP2, RPL8A, OCA5, WSC4, RPS20, STE20,
RPL14B, OSH7, NEM1, TDA3, YHR033W, BRL1, NMD2, CIA2, GND1, RPS4B, MNL1, ESL1, MLP2, RPL16A, QDR2, XBP1, SGA1, VHR1, YIL055C, RPL34B, MET30, TIM44, PDR11, YIR016W, DAL7,
OPT1, PEX2, NCE101, ACO2, YJL193W, RPL39, ATG27, RFA3, LCB3, MTC1, MRPL49, RPC17, MET3, BNA1, VPS55, CYC1, APS2, BNA2, RSM26, YJR115W, SGM1, HOM6, ADD66, MNN4, RPL17A,
STE3, LST4, ZRT3, RPS27A, NNR2, SDH3, PRR1, MDH1, ASK1, DCW1, PTM1, IXR1, MTD1, SRP40, RPL40B, PAU18, YCT1, YBT1, RPL8B, UBI4, COX19, CMS1, IZH3, RPL15A, FRE8,
RPS0B, LCL2, CCW12, YLR162W, RPS31, IDP2, YLR177W, TOS4, RPL37A, CRR1, FRE1, UCC1, BNA5, SEC22, CMG1, RPS30A, SGD1, VRP1, RPP0, RPL26A, RPS22B, REH1, CCW14, ART10, BDF1,
DUS3, RPL31B, RPL6B, SST2, PAU4, ERG13, PHO84, CUE4, TSL1, RPS1B, SUR7, CGI121, RPS18B, YMR013W-A, BUD22, SPO20, SEG1, NCW1, GID8, RPS16A, FDO1, NUP53, CLN1, MRE11, RPS10B,
RPL20A, PET111, BUL1, YRF1-6, PEX6, MDJ2, ABH1, SKP2, RPL18B, CAF40, POP3, HCH1, BNI1, RTT106, RPS3, NOP13, RPL42A, GIM3, PGA2, TEP1, MET4, AVT4, RPS7B, RHO2, SNN1,
TPM1, RPL16B, RPL9B, SUN4, MRP7, PET8, RCF2, BIO3, PUL3, PAU20, ENB1, BSC6, YGK3, RPL25, MDH2, RPS19A, RPL18A, REX4, RTG1, MAM3, GAL11, RPS15, HMS1, SGO1, DIA2,
RPS7A, CRC1, UBP2, RPS30B, FYV12, SER1, DED1, RPL33B, SRL1, SEC63, TPO4, MBF1, YOR302W, RPL20B, COT1, FAA1, CIN1, VTS1, RPS12, ATG41, NSL1, GRE1, RPL1A, YPL162C, KES1,
POC4, RPL33A, UME1, ISU1, ODC1, MGR2, EEB1, RPS6A, MOT1, GCR1, YPL068C, LGE1, IRC15, TIP41, ASR1, SGV1, YPR202W, ACS1, FUN19, LDS1, DFP2, ROX3, RPL23A, ALG3, SSA3,
RPL19B, PIM1, SCO2, TCM62, RPS11B, SLM4, RPL19A, AAC3, SIP4, PRY1, PRY3, YJL068C, NUP82, CHM7, RTT101, MHP1, YBR196C-A, YDR246W-A, YDR316W-B, YER188C-A, YGL007C-A, MIN10, DPI8, YLR264C-A, YLR406C-A,
YMR030W-A, YOL166W-A, YOR032W-A, YOR161C-C, COA2

Chip-on-chip (direct evidence; Lavoie 2010, PMID 20231876). Strain S288c. Condition: YPD. Genes bound (997):
PAU8, VID24, SND3, YBR113W, RAD16, TKL2, TEF2, ICS2, AMN1, FZO1, DTR1, RPS6B, SMP1, YPC1, NTC20, RPS9B, YBR190W, RPL21A, YBR197C, MCM7, COS111, SWC5, SUL1, PCA1, PHO89,
YCL076W, YCL068C, YCL065W, YCL041C, GLK1, SRO9, GFD2, HIS4, BIK1, AGP1, YCL023C, YCL021W-A, LEU2, YCR006C, DFP3, RVS161, ADY2, ADP1, PGK1, YCR025C, RPS14A, BPH1, BUD31, HCM1, ATG15,
CPR4, HMRA2, YCR097W-A, GIT1, PTP1, SSB1, ARF1, RPL35A, PPH22, YDL187C, RPL41A, MRX19, UGX2, SFA1, ARF2, RPL35B, RPL41B, SRF1, CDC53, STF1, RPP1B, VCX1, PCL2, POL3, RPS16B,
RPL13A, RXT3, RPL31A, RPS29B, TSR1, PSA1, MCH1, STP4, SIT4, YDL034W, SLM3, YDL023C, GPD1, GPM2, FAL1, FYV1, PST2, MRH1, EHD3, KRS1, ENA1, RSM10, YDR042C, NRG1, HEM13,
BAP3, HEM12, TPI1, DET1, YDR061W, LCB2, AIM7, RPS13, RAD55, SED1, YDR094W, YDR095C, GRX3, BMH2, TVP15, YDR109C, FOB1, PDS1, YDR133C, YCF1, VPS61, RGP1, CPR1, RPA14, SND1,
YDR187C, YDR193W, MSS116, RTN1, LYS4, VHS1, HSP78, YAP6, SWM1, AKR1, PEX10, YDR274C, PMP3, MTH1, YDR278C, PRO1, CFT1, GIC2, SUM1, TFB1, SSF2, UTP4, YCG1, HXT6, YDR344C,
CIN10, RVS167, SPT3, MRP20, PDR15, ADE8, SIZ1, SYF1, YDR417C, APT2, YDR442W, RPS17B, ADA2, UTP6, RPS18A, UGO1, RPL27B, PAC11, VPS3, PUF6, RPL37B, PLM2, YDR509W, SMT3, API2,
YDR541C, PAU10, YDR543C, YDR544C, YEL074W, YEL073C, RMD6, SDD1, HAT2, MAK10, YEL045C, UTR5, YEL023C, GEA2, URA3, TIM9, PXP1, PMP2, GTT3, YEL008W, MIT1, MIG3, SMB1, YPT31, FIR1,
ZRG8, YER034W, EDC2, ACA1, SPO73, SAP1, CAJ1, FCY2, RPL34A, HMF1, GPP2, THO1, VHR2, ICL1, MOT2, ALD5, RPS24A, AIM9, SER3, IES5, TSC11, AST2, RPS8B, SLX8, RPL23B,
COM2, RPS26B, FTR1, YER158C, DNF1, BCK2, CCA1, RPH1, YER189W, YFL064C, YFL063W, COS4, YFL051C, ALR2, RPL22B, MIL1, EPL1, BUD27, FRS2, YFL015C, YFR018C, RPL2A, RRT5, QCR6, PHO4,
HXK1, YFR054C, YFR057W, COS12, YGL258W-A, VEL1, MTC3, VRG4, SIP2, RPS26A, YGL188C, YGL159W, RCK1, RPL9A, RRT6, TIP20, MRM2, RPL1B, SCS3, MON1, RPS2, CDC20, SNF4, VPS73, RPL28,
SRM1, TOS8, GUP1, SCY1, RPL7A, MPS2, YGL074C, HSF1, YGL072C, SDS23, OLE1, PNC1, VIR1, RPL24A, RPL30, RPS25A, MSP1, IMO32, GSC2, TIM21, RPL26B, CAX4, NQM1, RME1, YGR050C,
YGR051C, YGR054W, MUP1, SPR3, ERG25, RPL11B, PIL1, PRP31, DBF2, TPC1, ASK10, YGR117C, RPS23A, YGR139W, CBF2, BTN2, SKN1, RPL24B, GPC1, PTI1, CHO2, YGR160W, RTS3, YGR176W, ATF2,
RNR4, TIM13, TDH3, PDX1, YCH1, RTA1, RPS0A, PHO81, YHB1, SOL4, MGA1, PUP2, ENO1, RAD2, YGR259C, SCW4, PXR1, UPA1, ERV29, COS6, YRF1-3, YHL049C, COS8, YHL037C, GUT1,
OCA5, WSC4, RPS20, HSE1, RPL14B, ERG11, TDA3, RPS27B, ECM12, TRM5, AHT1, YHR095W, HXT5, PAL2, LSM12, CIA2, FUR1, ARP1, RPL42B, CHS7, YHR173C, STB5, RPS4B, MNL1, IMD2,
YHR217C, MLP2, RPL40A, RPL16A, CSM2, POG1, QDR2, RPI1, RHO3, YIL100W, SGA1, RPS24B, RGI2, VHR1, YIL055C, YIL054W, RPL34B, MMF1, SYG1, YIL032C, FAF1, PDR11, YIL012W, INP51, YIL001W,
RPR2, YAP5, FLO11, YIR042C, LAA1, YJL206C, SOP4, RPS14B, RPS22A, RPL39, ATG27, RPL17B, CIS3, FAR1, DAS1, RPA34, RPS21B, YJL135W, MRS3, URA2, TRK1, YJL127W-A, YJL107C, IME2, PHS1,
YJL028W, TDH2, APS2, PTK2, OPI3, IME1, RPL43B, YJR114W, YJR115W, IBA57, MNS1, SGM1, HOM6, RPS4A, YJR146W, SOR1, FRE2, COS9, MNN4, PTK1, LOT5, FAS1, PRS1, RPL17A, YKL177W,
LST4, ZRT3, KDX1, APE2, RPS27A, GPM1, NNR2, MCR1, YKL147C, KTI12, HAP4, YKL097C, CWP2, CWP1, CYT2, SRX1, RRP14, TEF4, YKL063C, MSN4, FBA1, MPE1, PRI2, MMO1, NFU1,
PTM1, YKL033W-A, TTI1, YKL031W, MAE1, TFA1, PUT3, UFD4, MRT4, SFT1, RPL14A, RPC37, YKR041W, UTH1, TRM2, RPS21A, SRP40, PTR2, RPL40B, SIR1, FLO10, GEX2, YLL066C, YLL065W, PAU18,
AYT1, YLL056C, YCT1, FRE6, COF1, FPS1, UBI4, ENT4, FRA1, TPO1, RTT109, DNM1, CMS1, THI73, IZH3, UBR2, ADE16, RPL15A, YLR030W, PDC1, STU2, FRE8, RPS0B, FRS1, RPL22A,
BUD20, RPL10, CDC45, LCL2, YLR111W, YLR140W, RRN5, SEC10, RPS31, TAG1, YLR179C, SAM1, YLR184W, CRR1, FRE1, IFH1, UCC1, YLR235C, YLR236C, RCK2, YEF3, YLR255C, NEJ1, YLR279W, YLR280C,
CTS1, YLR287C, RPS30A, MEC3, ECM38, EXG1, YLR302C, MET17, ACO1, ATG39, MRPL15, RPL38, YLR326W, RPS25B, YLR334C, YLR339C, SPO77, FKS1, GAS2, RPL26A, REH1, RPS29A, CCW14, YLR400W, DUS3,
YLR402W, DIF1, RPS1A, SIR3, VMA6, RPL6B, SST2, RIF2, PAU4, YLR462W, ERG13, PGA3, YML122C, YML089C, UFO1, RPL6A, TCB3, TEM1, RPS1B, YML053C, SUR7, RPS18B, YML6, RPS17A, PLB1,
ADI1, SEC59, YMR013W-A, BUD22, ERG5, SOK2, SPO20, PEX12, YMR027W, YMR057C, NAT4, YMR082C, ADH3, YMR086C-A, PDL32, AIP1, UTP15, YMR099C, MUB1, YMR103C, SPG4, ILV2, ASC1, SPC24, YMR122C,
SAS2, ECM16, YMR135W-A, GAT2, RPL13B, RPS16A, FDO1, NDE1, TIF34, MRPL24, YMR193C-A, RPL36A, CIK1, CLN1, PFK2, YMR206W, MRE11, MRPL44, RRP5, RPS10B, ZRC1, ADG3, GAD1, GTO3, HOR7,
YMR265C, RSN1, YMR290W-A, TDA1, GSR1, LCB1, ELP6, YNL338W, YNL337W, PEX6, MDJ2, EGT2, SKP2, ZIM17, RPS19B, RPL18B, TOS6, PCL1, CAF40, WSC2, POP3, BSC4, LYP1, ATX1, DSL1,
RTC4, ZWF1, NAR1, PPN2, RAP1, SSB2, YNL208W, DUG3, YNL190W, YNL179C, RPS3, BNI5, YNL165W, YNL162W-A, RPL42A, YCK2, GIM3, YNL150W, PGA2, ALF1, MPF1, YNL143C, POL1, AVT4, RPS7B,
YNL095C, TPM1, NIS1, RPL16B, FKH2, YNL028W, CRZ1, EFM6, YNL011C, PYP1, MRP7, HRB1, PHO91, YNR014W, TIM23, RCF2, BSC5, PDR18, COS10, YOL166C, ENB1, IMA2, PFK27, MED7, YGK3,
RPL25, MDH2, TRM13, RPS19A, RPL18A, MCH4, SHR5, ZEO1, ADH1, ATG34, ATG19, MAM3, GPD2, DDR2, SPE2, RPS15, RPP2A, HMS1, CUE5, WHI2, YOR050C, NOB1, SGT1, YNG1, CYT1,
TMA46, ECM3, RKI1, RPS7A, CRC1, RAS1, VAM3, RGS2, CEX1, AZF1, UBP2, CAT5, ATG40, PDR5, GAC1, SYC1, DCI1, FYV12, YOR186W, RPL33B, YOR268C, PAC1, YOR292C, RPS10A, RAX1,
RPL20B, SPS4, YOR314W, YOR314W-A, FAA1, SNC2, PDR10, TEA1, YOR338W, RPA43, RPA190, YOR343C, YOR345C, PUT4, CIN1, MSC6, GDS1, HAP5, VTS1, YOR366W, SCP1, RPS12, MRS6, ALD4, YOR376W,
YOR387C, FDH1, ATG41, RPL36B, GYP5, FAS2, USV1, ALG5, NEW1, FMP40, FLC1, RPL1A, ETL1, RPL7B, GUP2, POS5, MF(ALPHA)1, UIP4, CUP9, TRE1, OYE3, DAP1, YPL162C, BEM4, KES1,
POC4, RPL33A, YPL136W, ISU1, COX11, RPL5, PEX25, CAR1, EEB1, SEC62, RPS6A, RLM1, MOT1, RPS9A, YPL080C, GPI2, GCR1, HTC1, YPL062W, PDR12, SUR1, LCL1, LGE1, LEE1, EGD1,
PMA2, YPL025C, IRC15, SWI1, HAA1, SUT2, YPR014C, YPR015C, APL4, CSR2, ARP7, GLN1, VMA13, YPR039W, TIP41, PUF2, RPL43A, TFB4, BRR1, YPR064W, MRL1, TEF1, RPL11A, PRE2, COG4,
ISR1, RPC40, DBF20, NAT3, RPS23B, NOC4, ASN1, YPR148C, NCE102, SGV1, ORC4, QCR2, AQY1, YPR195C, ARR3, YPR202W, BI2, BI3, ACS1, FLC2, OAF1, CYC3, CDC19, FUN19, POP5,
SSA1, EFB1, VPS8, YAT1, YAR075W, YBL109W, PAU9, YBL108W, ROX3, RPL32, RPL23A, HOI1, ALG3, YBL081W, KTI11, PRX1, KIP1, SKT5, YEL1, TOD6, YBL053W, SEC17, MOH1, YBL044W, YBL029C-A,
YBL029W, YBL028C, RPL19B, PIM1, FMT1, EDS1, PDX3, CSG2, FMP23, RPS11B, ORC2, TRM7, NRG2, BAP2, TAT1, SLM4, ECM33, UBC4, TEC1, RPL19A, AAC3, DPB11, SIP4, PRY1, PRY3,
ICS3, MTR4, SDH9, GYP6, YJL043W, ECM19, YAL067W-A, YBR182C-A, YBR196C-A, COQ21, TYC1, YDR246W-A, YER053C-A, YER188C-A, MIN10, YGR035W-A, YGR240C-A, YHL048C-A, YHL015W-A, YHR007C-A, YIL046W-A, YIR018C-A, DPI8, MCO6, LYS21,
YLL066W-B, YLR264C-A, YLR406C-A, YLR466C-B, YML100W-A, GIP2, CMC4, YMR230W-A, YMR242W-A, YNL067W-B, KSH1, YNR075C-A, YOR032W-A, YOR161C-C, YOR316C-A, COA2, SPO24, YBL071C-B, YBR196C-B, YJL077W-B, YGR161W-C, YLR412C-A

ChIP (direct evidence; Lickwar 2012, PMID 22498630). Strain S288c. Condition: Cells arrested at G1 phase with alpha-factor cultivated in 2% Galactose YP medium. Genes bound (50):
YCL042W, BIK1, YCR025C, CDC13, FYV1, YDR095C, YDR274C, PDR15, PAC11, YEL045C, UTR5, YEL008W, YFL015C, YFR018C, PHO4, SCS3, BRP1, ATF2, YCH1, TRM5, STB5, MRPL49, YJL027C, YKL097C, SRX1,
YKL031W, MAE1, RRN5, YLR184W, YLR400W, YLR402W, NAT4, YMR122C, BSC4, GIM3, ALF1, SHR5, FYV12, IRC13, RAX1, PUT4, CAR1, YPL080C, HTC1, LCL1, YPL025C, YBL044W, FMT1, YJL043W, YHR214C-B

ChIP-exo (direct evidence; Reja 2015, PMID 26385964). Strain S288c. Condition: Strain was grown to OD600 0.8 at 25.C in 500 mL of YPD. Genes bound (78):
RPS6B, RPL41A, RPL35B, RPL13A, RPP1A, RPL4B, RPS13, RPP2B, RPL12B, RPS17B, RPS18A, RPL27B, RPL37B, RPL34A, RPS26B, RPL22B, RPL2A, RPL29, RPL9A, RPS2, RPL28, RPL30, RPS25A, RPL26B, RPL24B,
RPS0A, RPL8A, RPS20, RPL14B, RPS4B, RPS24B, RPS14B, RPL39, RPS5, RPL17A, RPS27A, RPS21A, RPL40B, RPL15A, RPL10, RPS31, RPS30A, RPL38, RPP0, RPS22B, RPS29A, RPL31B, RPS1A, RPL6A, RPS16A,
RPL36A, RPS10B, RPL20A, RPL18B, RPS3, RPL42A, RPS7B, RPL16B, RPL25, RPS19A, RPS15, RPL3, RPS28A, RPS12, RPL1A, RPL7B, RPL33A, RPL5, RPS9A, RPL21B, RPL43A, RPL11A, RPS23B, RPL32, RPL23A,
RPS8A, RPS11B, RPL19A

ChIP-exo (direct evidence; Rossi 2021, PMID 33692541). Strain BY4741. Condition: YPD medium, 25.C. Genes bound (440):
TEF2, DTR1, RPS6B, SMP1, NTC20, RPS9B, PGI1, YBR197C, SWC5, HMLALPHA2, HMLALPHA1, SRO9, GFD2, HIS4, BIK1, ADP1, PGK1, YCR025C, RPS14A, BUD5, MATALPHA2, MATALPHA1, YCR041W, ATG15, CPR4,
